Pathway: UDP-N-acetyl-alpha-D-glucosamine biosynthesis
Organism: Listeria welshimeri serovar 6b (strain ATCC 35897 / DSM 20650 / CCUG 15529 / CIP 8149 / NCTC 11857 / SLCC 5334 / V8)

Class: Nucleotide-sugar biosynthesis

Sub-pathway: N-acetyl-alpha-D-glucosamine 1-phosphate from alpha-D-glucosamine 6-phosphate (route II)
Step 2 of 2: Bifunctional protein GlmU, gene glmU (lwe0167), UniProt A0AF03, EC 2.7.7.23, 2.3.1.157
  alpha-D-glucosamine 1-phosphate + acetyl-CoA = N-acetyl-alpha-D-glucosamine 1-phosphate + CoA + H(+) [RHEA:13725]
  N-acetyl-alpha-D-glucosamine 1-phosphate + UTP + H(+) = UDP-N-acetyl-alpha-D-glucosamine + diphosphate [RHEA:13509]
  Cofactors: Mg(2+)
  Location: Cytoplasm
  Function: Catalyzes the last two sequential reactions in the de novo biosynthetic pathway for UDP-N-acetylglucosamine (UDP-GlcNAc). The C-terminal domain catalyzes the transfer of acetyl group from acetyl coenzyme A to glucosamine-1-phosphate (GlcN-1-P) to produce N-acetylglucosamine-1-phosphate (GlcNAc-1-P), which is converted into UDP-GlcNAc by the transfer of uridine 5-monophosphate (from uridine 5-triphosphate), a reaction catalyzed by the N-terminal domain.
  Evidence for the pathway: by sequence model

Sub-pathway: UDP-N-acetyl-alpha-D-glucosamine from N-acetyl-alpha-D-glucosamine 1-phosphate
Step 1 of 1: Bifunctional protein GlmU, gene glmU (lwe0167), UniProt A0AF03, EC 2.7.7.23, 2.3.1.157
  alpha-D-glucosamine 1-phosphate + acetyl-CoA = N-acetyl-alpha-D-glucosamine 1-phosphate + CoA + H(+) [RHEA:13725]
  N-acetyl-alpha-D-glucosamine 1-phosphate + UTP + H(+) = UDP-N-acetyl-alpha-D-glucosamine + diphosphate [RHEA:13509]
  Cofactors: Mg(2+)
  Location: Cytoplasm
  Function: Catalyzes the last two sequential reactions in the de novo biosynthetic pathway for UDP-N-acetylglucosamine (UDP-GlcNAc). The C-terminal domain catalyzes the transfer of acetyl group from acetyl coenzyme A to glucosamine-1-phosphate (GlcN-1-P) to produce N-acetylglucosamine-1-phosphate (GlcNAc-1-P), which is converted into UDP-GlcNAc by the transfer of uridine 5-monophosphate (from uridine 5-triphosphate), a reaction catalyzed by the N-terminal domain.
  Evidence for the pathway: by sequence model
